Type: protein
Organism: Homo sapiens

Targets:
[this protein] down-regulates Adipogenesis (phenotype) (indirect). PMID 16282371
[this protein] down-regulates the activity of NR3C1. PMID 24300895
[this protein] down-regulates RBPJ by binding. PMID 16682003
[this protein] down-regulates the activity of RBPJ/NOTCH (complex) by binding. PMID 16682003
[this protein] represses the expression of ASCL1 by transcriptional regulation (indirect). PMID 11054669, PMID 30030829
[this protein] represses the expression of ATOH1 by transcriptional regulation (indirect). PMID 30030829
[this protein] represses the expression of CTNND2 by transcriptional regulation (indirect). PMID 21106062
[this protein] represses the expression of DTX1 by transcriptional regulation (indirect). PMID 20208568
[this protein] represses the expression of E2F1 by transcriptional regulation (indirect). PMID 19891787
[this protein] represses the expression of FLT3 by transcriptional regulation. PMID 25234168
[this protein] represses the expression of MYOD1 by transcriptional regulation (indirect). PMID 10066785
[this protein] down-regulates the activity of MYOD1 by transcriptional regulation. PMID 10066785
[this protein] represses the expression of NEUROG1 by transcriptional regulation (indirect). PMID 30030829
[this protein] represses the expression of NEUROG2 by transcriptional regulation (indirect). PMID 30030829
[this protein] down-regulates the quantity of NOC3L by transcriptional regulation. PMID 23611667
[this protein] represses the expression of NR3C1 by transcriptional regulation. PMID 19129776
[this protein] represses the expression of PPARG by transcriptional regulation. PMID 14614508
[this protein] represses the expression of PTGDS by transcriptional regulation (indirect). PMID 15743775
[this protein] represses the expression of RCAN1 by transcriptional regulation. PMID 15866158

Regulator: HES1
Identifier: Q14469
Protein name: Transcription factor HES-1